mmu-miR-590-5p
Mus musculus, miRTarBase

Content: experimentally tested microRNA to target interactions; genes are those of the organism named

Weak evidence from HITS-CLIP, PMID 21258322 (3):
Gon7, Moap1, Rpp40

Weak evidence from HITS-CLIP, PMID 23142080 (3):
- E2f2 (E2F transcription factor 2)
- Gid4 (GID complex subunit 4, VID24 homolog)
- Tns1 (tensin 1)

Weak evidence from HITS-CLIP, PMID 23597149 (1):
Rmnd5a

Weak evidence from HITS-CLIP, PMID 25083871 (3):
Kcnk6, Cyfip1, Map3k1
